Pathway: alpha-ribazole biosynthesis
Organism: Sinorhizobium fredii (strain NBRC 101917 / NGR234)

Class: Nucleoside biosynthesis

Sub-pathway: alpha-ribazole from 5,6-dimethylbenzimidazole
Step 1 of 2: Nicotinate-nucleotide--dimethylbenzimidazole phosphoribosyltransferase, gene cobT (NGR_c17340), UniProt C3MDH9, EC 2.4.2.21
  5,6-dimethylbenzimidazole + nicotinate beta-D-ribonucleotide = alpha-ribazole 5'-phosphate + nicotinate + H(+) [RHEA:11196]
  Evidence for the pathway: by sequence model
